MNXR115624: heparosan-N-sulfate-glucuronate 5-epimerase

Reaction: heparosan-[core protein] (MNXM56067) = a [heparosan]-containing alpha-L-iduronate (MNXM730871)
Mass and charge balanced.
Compounds:
- heparosan-[core protein] (MNXM56067; metacycM:Heparan), C68H99N4O55*3, charge -4, SMILES [*]N[C@@H](CO[C@@H]1OC[C@@H](O[C@@H]2O[C@H](CO)[C@H](O)[C@H](O[C@@H]3O[C@H](CO)[C@H](O)[C@H](O[C@@H]4O[C@H](C(=O)[O-])[C@@H](O[C@H]5O[C@H](CO)[C@@H](O[C@H]6O[C@H](C(=O)[O-])[C@@H](O[C@H]7O[C@H](CO)[C@@H](OC8O[C@H](C(=O)[O-])[C@@H](OC9O[C@H](CO)[C@@H](OC%10O[C@H](C(=O)[O-])[C@@H](O[*])[C@H](O)[C@H]%10O)[C@H](O)[C@H]9NC(C)=O)[C@H](O)[C@H]8O)[C@H](O)[C@H]7NC(C)=O)[C@H](O)[C@H]6O)[C@H](O)[C@H]5NC(C)=O)[C@H](O)[C@H]4O)[C@H]3O)[C@H]2O)[C@H](O)[C@H]1O)C([*])=O
- a [heparosan]-containing alpha-L-iduronate (MNXM730871; metacycM:Heparan-sulfate-L-iduronate), C68H99N4O55*3, charge -4, SMILES [*]N[C@@H](CO[C@@H]1OC[C@@H](O[C@@H]2O[C@H](CO)[C@H](O)[C@H](O[C@@H]3O[C@H](CO)[C@H](O)[C@H](O[C@@H]4O[C@H](C(=O)[O-])[C@@H](O[C@H]5O[C@H](CO)[C@@H](O[C@H]6O[C@@H](C(=O)[O-])[C@@H](O[C@H]7O[C@H](CO)[C@@H](OC8O[C@H](C(=O)[O-])[C@@H](OC9O[C@H](CO)[C@@H](OC%10O[C@@H](C(=O)[O-])[C@@H](O[*])[C@H](O)[C@H]%10O)[C@H](O)[C@H]9NC(C)=O)[C@H](O)[C@H]8O)[C@H](O)[C@H]7NC(C)=O)[C@H](O)[C@H]6O)[C@H](O)[C@H]5NC(C)=O)[C@H](O)[C@H]4O)[C@H]3O)[C@H]2O)[C@H](O)[C@H]1O)C([*])=O
EC numbers: 5.1.3.17 (heparosan-N-sulfate-glucuronate 5-epimerase)

The same reaction in each source database:
- MetaCyc 5.1.3.17-RXN: heparosan-[core protein] => a [heparosan]-containing alpha-L-iduronate
